Pathway figure: Repurposing of Anti-Diabetic Agents as a New Opportunity to Alleviate Cognitive Impairment in Neurodegenerative and Neuropsychiatric Disorders
Paper: Repurposing of Anti-Diabetic Agents as a New Opportunity to Alleviate Cognitive Impairment in Neurodegenerative and Neuropsychiatric Disorders. Qian Chen, et al. Front Pharmacol. 2021;12:667874. PMC8182376, F2

Caption: The insulin signaling and the potential pro-cognitive effects of anti-diabetic agents. Insulin binds to insulin receptor to play its part, which promotes PI3K and Akt, the major downstream nodes of insulin signaling. The downstream targets of Akt such as mTOR, GSK3, CREB as well as FOXO play a role in cognitive function. Insulin stimulated phosphorylation of Akt also affects the translocation of the insulin-sensitive glucose transporter GLUT4 to the plasma membrane. In addition to the PI3K/Akt cascade above, insulin activates the MAPK pathways. Anti-diabetic agents boosting insulin signaling exhibit promising pro-cognitive effects. Metformin inhibits mitochondrial complex Ⅰ, thereby increasing AMP/ATP ratio and activating AMPK to protect neurons from oxidative stress. Metformin also upregulates the expression of BDNF via the activation of AMPK and CREB. GLP-1 agonists increase cAMP levels followed by activating PI3K/Akt signaling and PKA signaling pathways. Pioglitazone and rosiglitazone activate PPAR γ, resulting in gene transcription and neuroprotective effects. Sulforaphane exhibits promising neuroprotective effects which is known for an activator of Nrf2-antioxidant response element pathway. Quercetin also enhances cognitive function through its AMPK activity and modulating Akt signaling. IRS: insulin receptor substrate; PI3K: phosphoinositide 3-kinase; Akt: protein kinase B; CREB: cAMP response element binding protein; FOXO: forkhead box transcription factors of the class O; mTOR: mammalian target of rapamycin kinase; GSK3: glycogen synthase kinase 3; GLUT: glucose transporter; MAPK: mitogen-activated protein kinase; AMPK: AMP-activated protein kinase; GLP: glucagon-like peptide; PKA: protein kinase A; VGCCs: voltage gated calcium channels; PPAR: peroxisome proliferator-activated receptors.
